Pathway figure: Schematic diagram representing possible antifungal mechanism (a–e) of CIN and EUG in C
Paper: Effectiveness of Phytoactive Molecules on Transcriptional Expression, Biofilm Matrix, and Cell Wall Components of Candida glabrata and Its Clinical Isolates. Payal Gupta, et al. ACS Omega. 2018 Sep 30;3(9):12201-12214. PMC6645245, Figure 11
Text mining of the figure suggests these Homo sapiens genes: ERG, IDI1, ASPA, CDR1

Caption: Schematic diagram representing possible antifungal mechanism (a–e) of CIN and EUG in C. glabrata. (a) By inhibition of membrane ATPase pump which mediates secretion of hydrolytic enzyme or by degradation of hydrolytic enzymes; (b) by ROS generation which results in release of cyt c and activates proapoptotic pathways; (c) by disturbing cell membrane integrity via removal of membrane ergosterol; (d) by inhibiting/altering the functionality of biosynthetic pathway enzymes similar to ergosterol; and (e) by blocking import of extracellular sterol or downregulating the expression of ABC sterol importer and drug transporter.
